RABGAP1: innate immunity interactions
Curated in InnateDB. Organism: Homo sapiens.

- ITGB7 physically interacts with RABGAP1 (physical interaction). pull down, PMID 12606711